MNXR193773: reaction in the MetaNetX namespace

Reaction: CMP + P. gingivalis phosphoglycerol-lipid A (penta-acylated) + H(+) = P. gingivalis Kdo2-lipid A (penta-acylated, bis-phosphorylated) + CDP-glycerol
Mass and charge balanced.
EC numbers: 2.7.8

The same reaction in each source database:
- MetaCyc RXN-22255: P. gingivalis Kdo2-lipid A (penta-acylated, bis-phosphorylated) + (2R)-CDP-glycerol => P. gingivalis phosphoglycerol-lipid A (penta-acylated) + CMP + H+
